Caption: (1) Mating takes place off or on the host (before or during blood feeding), but is required for rapid blood feeding. The male attaches to the genital pore of the female via its mouthparts (evidence suggests the potential involvement of female specific cuticular lipids and a non-volatile mounting pheromone in I. scapularis), then transfers sperm and gonadotropins (unidentified at present), among other seminal components, including the spermatophore, (2) Gonadotropins initiate the synganglion to release EDTH, stimulate rapid engorgement, initiate synthesis of neuropeptides which in insects regulate moulting and synthesis of new cuticle (tick functions unknown), and release of allatostatins and allatotropins (which may stimulate or inhibit the mevalonate-farnesal pathway), (3) EDTH initiates production of ecdysteroids by the epidermis, (4) High ecdysteroid titres activate transcription factors for VgR in the ovaries, are stored in developing eggs and, as 20-E, activates transcription factors for Vg in the fat body and specialized cells of the midgut, (5) Vg is taken up via VgR-receptor mediated endocytosis by developing oocytes and incorporated into the yolk as vitellin, and (6) The female produces a single batch of ∼3,000 mature eggs from the genital pore that are passed forward to the mouthparts for coating with wax released from the Gene's organ. Biochemical and genomic evidence suggests that I. scapularis do not make JH III although the genes for the preceding mevalonate and parts of the farnesal pathway were identified. Dashed lines indicate proposed pathways and factors. 20-E, 20-hydroxyecdysone; CAP, cardioactive peptide; EDTH, hypothesized epidermal trophic hormone; Vg, vitellogenin (yolk protein in haemolymph before egg uptake); VgR, vitellogenin receptor.
Paper: Genomic insights into the Ixodes scapularis tick vector of Lyme disease. Monika Gulia-Nuss, et al. Nat Commun. 2016;7:10507. PMC4748124, F4
Pathway figure: Genomic insights into the Ixodes scapularis tick vector of Lyme disease
